TCF19: pathway-derived functional interactions
Reactome functional interaction network. Organism: Homo sapiens.

TCF19 is acted on by [expression control] FOS.